MAP1LC3C: innate immunity interactions
Curated in InnateDB. Organism: Homo sapiens.

- CALCOCO2 interacts with MAP1LC3C (physical association). anti tag coimmunoprecipitation, epithelial cell, embryonic kidney cell line, PMID 23022382; pull down, epithelial cell, embryonic kidney cell line, PMID 23022382; affinity chromatography technology, PMID 23022382
- CALCOCO2 physically interacts with MAP1LC3C (physical interaction). nuclear magnetic resonance, PMID 23022382; fluorescence polarization spectroscopy, PMID 23022382; pull down, PMID 23022382
- MAP1LC3C interacts with NBR1 (physical association). pull down, epithelial cell, embryonic kidney cell line, PMID 19250911; pull down, epithelial cell, embryonic kidney cell line, PMID 23022382; affinity chromatography technology, PMID 19250911
- MAP1LC3C interacts with SQSTM1 (physical association). pull down, epithelial cell, embryonic kidney cell line, PMID 19250911; pull down, epithelial cell, embryonic kidney cell line, PMID 23022382; affinity chromatography technology, PMID 19250911